Tyrosine--tRNA ligase, cytoplasmic (YARS, UniProt P54577)

Organism: Homo sapiens
EC: 6.1.1.1
Copies in the complex: 2

Function
Catalyzes the attachment of tyrosine to tRNA(Tyr) in a two-step reaction: tyrosine is first activated by ATP to form Tyr-AMP and then transferred to the acceptor end of tRNA(Tyr) (By similarity).

Reactions catalysed
Adenosine triphosphate + L-Tyrosine + tRNA(Tyr) => Adenosine monophosphate + Pyrophosphate + L-Tyrosyl-tRNA(Tyr)